SEW2871
Mus musculus, Comparative Toxicogenomics Database, MeSH C503964

Interactions in context:
- SEW2871 inhibits the reaction [1-Naphthylisothiocyanate results in decreased expression of ABCB11 mRNA] (PMID 32579994)
- SEW2871 inhibits the reaction [1-Naphthylisothiocyanate results in decreased expression of ABCB11 protein] (PMID 32579994)
- SEW2871 inhibits the reaction [1-Naphthylisothiocyanate results in decreased expression of ABCC2 mRNA] (PMID 32579994)
- SEW2871 inhibits the reaction [1-Naphthylisothiocyanate results in decreased expression of ABCC2 protein] (PMID 32579994)
- SEW2871 inhibits the reaction [1-Naphthylisothiocyanate results in increased expression of ABCC3 protein] (PMID 32579994)
- SEW2871 inhibits the reaction [1-Naphthylisothiocyanate results in decreased expression of CYP7A1 protein] (PMID 32579994)
- SEW2871 inhibits the reaction [1-Naphthylisothiocyanate results in decreased expression of CYP8B1 protein] (PMID 32579994)
- SEW2871 inhibits the reaction [1-Naphthylisothiocyanate results in increased activity of GPT protein] (PMID 32579994, 33400020)
- SEW2871 inhibits the reaction [1-Naphthylisothiocyanate results in increased expression of IL1B protein] (PMID 33400020)
- SEW2871 inhibits the reaction [1-Naphthylisothiocyanate results in increased expression of IL6 protein] (PMID 33400020)
- SEW2871 inhibits the reaction [1-Naphthylisothiocyanate results in increased phosphorylation of MAPK1 protein] (PMID 33400020)
- SEW2871 inhibits the reaction [1-Naphthylisothiocyanate results in increased phosphorylation of MAPK3 protein] (PMID 33400020)
- SEW2871 inhibits the reaction [1-Naphthylisothiocyanate results in increased activity of MPO protein] (PMID 33400020)
- SEW2871 inhibits the reaction [1-Naphthylisothiocyanate results in decreased expression of NR0B2 protein] (PMID 32579994)
- SEW2871 inhibits the reaction [1-Naphthylisothiocyanate results in decreased expression of NR1H4 protein] (PMID 32579994)
- SEW2871 inhibits the reaction [1-Naphthylisothiocyanate results in decreased expression of OCLN mRNA] (PMID 33400020)
- SEW2871 inhibits the reaction [1-Naphthylisothiocyanate results in decreased expression of OCLN protein] (PMID 32579994, 33400020)
- [dorsomorphin co-treated with SEW2871] inhibits the reaction [1-Naphthylisothiocyanate results in decreased expression of S1PR1 protein] (PMID 33400020)
- SEW2871 inhibits the reaction [1-Naphthylisothiocyanate results in decreased expression of S1PR1 mRNA] (PMID 33400020)
- SEW2871 inhibits the reaction [1-Naphthylisothiocyanate results in decreased expression of S1PR1 protein] (PMID 32579994, 33400020)
- SEW2871 inhibits the reaction [1-Naphthylisothiocyanate results in decreased expression of SLC10A1 mRNA] (PMID 32579994)
- SEW2871 inhibits the reaction [1-Naphthylisothiocyanate results in decreased expression of SLC10A1 protein] (PMID 32579994)
- SEW2871 inhibits the reaction [1-Naphthylisothiocyanate results in increased phosphorylation of STK11 protein] (PMID 33400020)
- acadesine inhibits the reaction [SEW2871 inhibits the reaction [1-Naphthylisothiocyanate results in decreased expression of TJP1 protein]] (PMID 33400020)
- dorsomorphin promotes the reaction [SEW2871 inhibits the reaction [1-Naphthylisothiocyanate results in decreased expression of TJP1 protein]] (PMID 33400020)
- SEW2871 inhibits the reaction [1-Naphthylisothiocyanate results in decreased expression of TJP1 mRNA] (PMID 33400020)
- SEW2871 inhibits the reaction [1-Naphthylisothiocyanate results in decreased expression of TJP1 protein] (PMID 32579994, 33400020)
- SEW2871 inhibits the reaction [1-Naphthylisothiocyanate results in increased expression of TNF protein] (PMID 33400020)

Effects on cell and tissue processes:
- SEW2871 inhibits the reaction [1-Naphthylisothiocyanate results in increased alkaline phosphatase activity], in Serum (PMID 32579994, 33400020)
- SEW2871 inhibits the reaction [[1-Naphthylisothiocyanate affects bile acid metabolic process] which results in decreased abundance of Cholic Acid], in Liver (PMID 32579994)
- SEW2871 inhibits the reaction [[1-Naphthylisothiocyanate affects bile acid metabolic process] which results in decreased abundance of Deoxycholic Acid], in Plasma (PMID 32579994)
- SEW2871 inhibits the reaction [[1-Naphthylisothiocyanate affects bile acid metabolic process] which results in decreased abundance of muricholic acid], in Liver (PMID 32579994)
- SEW2871 inhibits the reaction [[1-Naphthylisothiocyanate affects bile acid metabolic process] which results in decreased abundance of Taurochenodeoxycholic Acid], in Liver (PMID 32579994)
- SEW2871 inhibits the reaction [[1-Naphthylisothiocyanate affects bile acid metabolic process] which results in decreased abundance of Taurodeoxycholic Acid], in Liver (PMID 32579994)
- SEW2871 inhibits the reaction [[1-Naphthylisothiocyanate affects bile acid metabolic process] which results in decreased abundance of taurohyodeoxycholic acid], in Liver (PMID 32579994)
- SEW2871 inhibits the reaction [[1-Naphthylisothiocyanate affects bile acid metabolic process] which results in increased abundance of Bile Acids and Salts], in Liver (PMID 32579994, 33400020)
- SEW2871 inhibits the reaction [[1-Naphthylisothiocyanate affects bile acid metabolic process] which results in increased abundance of Bile Acids and Salts], in Plasma (PMID 32579994)
- SEW2871 inhibits the reaction [[1-Naphthylisothiocyanate affects bile acid metabolic process] which results in increased abundance of Bile Acids and Salts], in Serum (PMID 33400020)
- SEW2871 inhibits the reaction [[1-Naphthylisothiocyanate affects bile acid metabolic process] which results in increased abundance of Cholic Acid], in Plasma (PMID 32579994)
- SEW2871 inhibits the reaction [[1-Naphthylisothiocyanate affects bile acid metabolic process] which results in increased abundance of Glycocholic Acid], in Liver (PMID 32579994)
- SEW2871 inhibits the reaction [[1-Naphthylisothiocyanate affects bile acid metabolic process] which results in increased abundance of Glycodeoxycholic Acid], in Plasma (PMID 32579994)
- SEW2871 inhibits the reaction [[1-Naphthylisothiocyanate affects bile acid metabolic process] which results in increased abundance of Lithocholic Acid], in Plasma (PMID 32579994)
- SEW2871 inhibits the reaction [[1-Naphthylisothiocyanate affects bile acid metabolic process] which results in increased abundance of muricholic acid], in Plasma (PMID 32579994)
- SEW2871 inhibits the reaction [[1-Naphthylisothiocyanate affects bile acid metabolic process] which results in increased abundance of Taurochenodeoxycholic Acid], in Plasma (PMID 32579994)
- SEW2871 inhibits the reaction [[1-Naphthylisothiocyanate affects bile acid metabolic process] which results in increased abundance of Taurochenodeoxycholic Acid], in Liver (PMID 32579994)
- SEW2871 inhibits the reaction [[1-Naphthylisothiocyanate affects bile acid metabolic process] which results in increased abundance of Taurocholic Acid], in Plasma (PMID 32579994)
- SEW2871 inhibits the reaction [[1-Naphthylisothiocyanate affects bile acid metabolic process] which results in increased abundance of Taurocholic Acid], in Liver (PMID 32579994)
- SEW2871 inhibits the reaction [[1-Naphthylisothiocyanate affects bile acid metabolic process] which results in increased abundance of Taurodeoxycholic Acid], in Plasma (PMID 32579994)
- SEW2871 inhibits the reaction [[1-Naphthylisothiocyanate affects bile acid metabolic process] which results in increased abundance of Taurodeoxycholic Acid], in Liver (PMID 32579994)
- SEW2871 inhibits the reaction [[1-Naphthylisothiocyanate affects bile acid metabolic process] which results in increased abundance of taurohyodeoxycholic acid], in Plasma (PMID 32579994)
- SEW2871 inhibits the reaction [[1-Naphthylisothiocyanate affects bile acid metabolic process] which results in increased abundance of taurohyodeoxycholic acid], in Liver (PMID 32579994)
- SEW2871 inhibits the reaction [[1-Naphthylisothiocyanate affects bile acid metabolic process] which results in increased abundance of Taurolithocholic Acid], in Liver (PMID 32579994)
- SEW2871 inhibits the reaction [[1-Naphthylisothiocyanate affects bile acid metabolic process] which results in increased abundance of Ursodeoxycholic Acid], in Plasma (PMID 32579994)
- SEW2871 inhibits the reaction [[1-Naphthylisothiocyanate affects bile acid metabolic process] which results in increased abundance of ursodoxicoltaurine], in Plasma (PMID 32579994)
- SEW2871 inhibits the reaction [[1-Naphthylisothiocyanate affects bile acid metabolic process] which results in increased abundance of ursodoxicoltaurine], in Liver (PMID 32579994)
- SEW2871 inhibits the reaction [1-Naphthylisothiocyanate results in increased inflammatory response], in Liver (PMID 33400020)
- SEW2871 inhibits the reaction [1-Naphthylisothiocyanate results in increased L-aspartate:2-oxoglutarate aminotransferase activity], in Serum (PMID 32579994, 33400020)
- SEW2871 inhibits the reaction [1-Naphthylisothiocyanate results in increased leukocyte migration involved in inflammatory response], in Liver (PMID 32579994)
- acadesine inhibits the reaction [SEW2871 inhibits the reaction [1-Naphthylisothiocyanate results in increased tight junction disassembly]], in Hepatocytes, Cells, Cultured (PMID 33400020)
- dorsomorphin promotes the reaction [SEW2871 inhibits the reaction [1-Naphthylisothiocyanate results in increased tight junction disassembly]], in Hepatocytes, Cells, Cultured (PMID 33400020)
- SEW2871 inhibits the reaction [1-Naphthylisothiocyanate results in increased tight junction disassembly], in Hepatocytes, Cells, Cultured (PMID 33400020)
- SEW2871 inhibits the reaction [1-Naphthylisothiocyanate results in increased tight junction disassembly], in Liver (PMID 33400020)
- SEW2871 inhibits the reaction [1-Naphthylisothiocyanate results in decreased tight junction organization], in Hepatocytes (PMID 32579994)
